Pathway figure: VdNUC-2, the Key Regulator of Phosphate Responsive Signaling Pathway, Is Required for Verticillium dahliae Infection
Paper: VdNUC-2, the Key Regulator of Phosphate Responsive Signaling Pathway, Is Required for Verticillium dahliae Infection. Sheng Deng, et al. PLoS One. 2015;10(12):e0145190. PMC4682923, F11

Caption: In V. dahliae, VdNUC-2, VdPREG, VdPGOV, and VdNUC-1 correspond to homologs PHO81, PHO80, PHO85, and PHO4, respectively, in S. cerevisiae. UmCDK5 is the homolog to VdPGOV and plays an important role in the pathogenicity of Ustilago maydis. Dotted lines indicate probable or unidentified interactions or pathways. The putative interacting partners are shown in gray.
